Organism: Yersinia pestis (strain Pestoides F)

Sub-pathway: acetyl-CoA from acetate
Step 1 of 2: Acetate kinase, gene ackA (YPDSF_1973), UniProt A4TM44, EC 2.7.2.1
  acetate + ATP = acetyl phosphate + ADP [RHEA:11352]
  Cofactors: Mg(2+), Mn(2+)
  Location: Cytoplasm
  Function: Catalyzes the formation of acetyl phosphate from acetate and ATP. Can also catalyze the reverse reaction.
  Evidence for the pathway: by sequence model

Pathway: acetyl-CoA biosynthesis (metabolic intermediate biosynthesis) in Yersinia pestis (strain Pestoides F).
